Organism: Plasmodium falciparum 3D7
Source: Malaria Parasite Metabolic Pathways (MPMP)

Proteins in the map (part 1 of 2):
- PF3D7_0102500: erythrocyte binding antigen-181
- PF3D7_0106300: calcium-transporting ATPase, ATP6
- PF3D7_0106700: small ribosomal subunit assembling AARP2 protein asparagine and aspartate rich protein 2
- PF3D7_0109200: cleavage and polyadenylation specificity factor subunit 5
- PF3D7_0109800: phenylalanyl-tRNA synthetase alpha subunit
- PF3D7_0110400: DNA-directed RNA polymerase II subunit RPB9, putative
- PF3D7_0113000: glutamic acid-rich protein
- PF3D7_0201800: knob associated heat shock protein 40
- PF3D7_0203000: repetitive organellar protein, putative
- PF3D7_0203900: 5'-3' exonuclease, putative
- PF3D7_0204500: aspartate transaminase
- PF3D7_0204900: 2-methoxy-6-polyprenyl-1,4-benzoquinol methylase, mitochondrial, putative
- PF3D7_0205900: 26S proteasome regulatory subunit RPN1, putative
- PF3D7_0207200: iron-sulfur assembly protein, putative
- PF3D7_0207400: serine repeat antigen 7
- PF3D7_0207500: serine repeat antigen 6
- PF3D7_0207600: serine repeat antigen 5
- PF3D7_0210000: secretory complex protein 61 gamma subunit
- PF3D7_0210100: 60S ribosomal protein L37ae, putative
- PF3D7_0211400: beta-ketoacyl-ACP synthase III oxoacyl-ACP synthase FABH
- PF3D7_0212100: conserved Plasmodium protein, unknown function
- PF3D7_0213100: protein SIS1
- PF3D7_0217100: ATP synthase subunit alpha, mitochondrial
- PF3D7_0217500: Calcium-dependent protein kinases; CDPK1
- PF3D7_0217800: 40S ribosomal protein S26
- PF3D7_0218500: small nuclear ribonucleoprotein Sm D2, putative
- PF3D7_0218700: pre-mRNA-processing protein 45, putative
- PF3D7_0219200: 40S ribosomal protein S30
- PF3D7_0219500: pseudouridine synthase, putative
- PF3D7_0303000: N-ethylmaleimide-sensitive fusion protein
- PF3D7_0303300: DNA-directed RNA polymerases I, II, and III subunit RPABC2, putative
- PF3D7_0303700: lipoamide acyltransferase component of branched-chain alpha-keto acid dehydrogenase complex
- PF3D7_0304200: EH domain-containing protein
- PF3D7_0305000: elongation factor Ts
- PF3D7_0306200: activator of Hsp90 ATPase, AHA1
- PF3D7_0306300: glutaredoxin 1
- PF3D7_0306900: 40S ribosomal protein S23, putative
- PF3D7_0307100: 40S ribosomal protein S12, putative
- PF3D7_0307200: 60S ribosomal protein L7, putative
- PF3D7_0307300: microtubule-associated protein RP/EB family, putative
- PF3D7_0308600: pre-mRNA-processing factor 19, putative
- PF3D7_0308700: conserved Plasmodium protein, unknown function
- PF3D7_0309600: 60S acidic ribosomal protein P2
- PF3D7_0310600: SAC3/GNAP family-related protein, putative
- PF3D7_0312800: 60S ribosomal protein L26, putative
- PF3D7_0313400: conserved Plasmodium protein, unknown function
- PF3D7_0316800: 40S ribosomal protein S15A, putative
- PF3D7_0317000: proteasome subunit alpha type-3, putative
- PF3D7_0317600: 40S ribosomal protein S11, putative
- PF3D7_0318600: cleavage and polyadenylation specificity factor, putative
- PF3D7_0319100: E3 ubiquitin-protein ligase RBX1, putative
- PF3D7_0319300: ubiquitin-conjugating enzyme E2, putative
- PF3D7_0321500: peptidase, putative
- PF3D7_0404700: dipeptidyl aminopeptidase 3
- PF3D7_0405400: pre-mRNA-processing-splicing factor 8, putative
- PF3D7_0408900: tRNA N6-adenosine threonylcarbamoyltransferase
- PF3D7_0410400: exosome complex component RRP4, putative
- PF3D7_0411000: conserved Plasmodium protein, unknown function
- PF3D7_0412100: ribosomal protein s12, mitochondrial, mtrps12
- PF3D7_0413500: phosphoglucomutase-2
- PF3D7_0413600: 26S protease regulatory subunit 6B, putative; 26S proteasome AAA-ATPase subunit RPT3
- PF3D7_0415600: GTP:AMP phosphotransferase
- PF3D7_0416600: prohibitin-like protein phbl, putative
- PF3D7_0416800: small GTP-binding protein sar1
- PF3D7_0418500: trafficking protein particle complex subunit 3, putative
- PF3D7_0419600: ran-specific GTPase-activating protein 1, putative
- PF3D7_0422400: 40S ribosomal protein S19
- PF3D7_0501100: co-chaperone j domain protein jdp
- PF3D7_0502700: conserved Plasmodium protein, unknown function
- PF3D7_0503800: 60S ribosomal protein L31
- PF3D7_0504600: 2-oxoisovalerate dehydrogenase subunit beta, mitochondrial, putative
- PF3D7_0505800: small ubiquitin-related modifier
- PF3D7_0506100: 60s ribosomal subunit protein L24, putative
- PF3D7_0507100: 60S ribosomal protein L4
- PF3D7_0507200: subtilisin-like protease 3
- PF3D7_0507500: subtilisin-like protease 1
- PF3D7_0507600: protein caf40, putative
- PF3D7_0511000: translationally-controlled tumor protein homolog
- PF3D7_0511500: RNA pseudouridylate synthase, putative
- PF3D7_0511800: inositol-3-phosphate synthase
- PF3D7_0513400: GTP-binding protein yiha1, yiha1
- PF3D7_0514600: ribose-5-phosphate isomerase
- PF3D7_0515800: BolA-like protein, putative
- PF3D7_0516700: ubiquitin carboxyl-terminal hydrolase 2, putative
- PF3D7_0516900: 60S ribosomal protein L2
- PF3D7_0517000: 60S ribosomal protein L12, putative
- PF3D7_0518300: proteasome subunit beta type-1, putative
- PF3D7_0519200: V-type proton ATPase 16 kDa proteolipid subunit
- PF3D7_0519300: protoheme ix farnesyltransferase COX10
- PF3D7_0519400: 40S ribosomal protein S24
- PF3D7_0520500: phosphomethylpyrimidine kinase, putative
- PF3D7_0520900: S-adenosyl-L-homocysteine hydrolase adenosylhomocysteinase
- PF3D7_0522400: conserved Plasmodium protein, unknown function
- PF3D7_0522500: 50S ribosomal protein L17, apicoplast, putative
- PF3D7_0522700: iron-sulfur cluster assembly protein SUFA
- PF3D7_0522800: pre-mRNA-splicing factor BUD31, putative
- PF3D7_0523800: divalent metal transporter, putative
- PF3D7_0527000: DNA replication licensing factor MCM3, putative
- PF3D7_0527100: ubiquitin-conjugating enzyme E2 13
- PF3D7_0527200: ubiquitin carboxyl-terminal hydrolase 14
- PF3D7_0527300: methionine aminopeptidase 1a, putative
- PF3D7_0528200: eukaryotic translation initiation factor 3 subunit E, putative
- PF3D7_0528700: peptidyl-prolyl cis-trans isomerase
- PF3D7_0529500: cell cycle regulator protein, putative
- PF3D7_0602400: elongation factor G
- PF3D7_0603200: mitochondrial chaperone BCS1, putative
- PF3D7_0603300: dihydroorotate dehydrogenase
- PF3D7_0606200: ubiquitin-conjugating enzyme E2 PEX4, putative
- PF3D7_0606900: glutaredoxin-like protein
- PF3D7_0607000: translation initiation factor IF-2, putative
- PF3D7_0607300: uroporphyrinogen III decarboxylase
- PF3D7_0608500: proteasome subunit alpha type-2, putative
- PF3D7_0608700: T-complex protein 1 subunit zeta
- PF3D7_0608800: ornithine aminotransferase
- PF3D7_0613400: 50s ribosomal protein l18, apicoplast, putative
- PF3D7_0614500: 60S ribosomal protein L19
- PF3D7_0615100: enoyl-acyl carrier reductase
- PF3D7_0618900: phosphatidylinositol N-acetylglucosaminyltransferase subunit GPI1
- PF3D7_0619400: cell division cycle protein 48 homologue, putative
- PF3D7_0621200: pyridoxine biosynthesis protein PDX1
- PF3D7_0621800: nascent polypeptide-associated complex subunit alpha, putative
- PF3D7_0623500: superoxide dismutase [Fe]
- PF3D7_0623600: splicing factor-like protein, putative
- PF3D7_0626700: ATPase, putative
- PF3D7_0626800: pyruvate kinase
- PF3D7_0627500: protein DJ-1
- PF3D7_0628100: hect domain-containing protein 1, putative
- PF3D7_0628200: eukaryotic translation initiation factor 2-alpha kinase
- PF3D7_0628700: conserved Plasmodium protein, unknown function
- PF3D7_0629200: DnaJ protein, putative
- PF3D7_0629700: SET domain protein, putative
- PF3D7_0630300: DNA polymerase epsilon catalytic subunit A, putative
- PF3D7_0703500: erythrocyte membrane-associated antigen
- PF3D7_0704600: HECT-type E3 ubiquitin ligase UT
- PF3D7_0704900: peptide chain release factor 2
- PF3D7_0707900: ribosomal protein S8e, putative
- PF3D7_0708100: DNA-directed RNA polymerases I, II, and III subunit RPABC5, putative
- PF3D7_0708300: EKC/KEOPS complex subunit BUD32
- PF3D7_0708400: heat shock protein 90
- PF3D7_0710600: 60S ribosomal protein L34
- PF3D7_0711000: AAA family ATPase, CDC48 subfamily
- PF3D7_0715600: GTP-binding translation elongation factor tu family protein, putative
- PF3D7_0716800: eukaryotic translation initiation factor 3 subunit I, putative
- PF3D7_0717700: serine--tRNA ligase, putative
- PF3D7_0719300: actin-related protein arp6
- PF3D7_0719700: 40S ribosomal protein S10, putative
- PF3D7_0720000: exosome complex component CSL4, putative
- PF3D7_0720800: Ham1-like protein, putative
- PF3D7_0721600: 40S ribosomal protein S5, putative
- PF3D7_0722400: OBG-like ATPase 1, putative
- PF3D7_0722600: U3 small nucleolar RNA-associated protein 7, putative
- PF3D7_0725200: mago nashi protein homologue, putative
- PF3D7_0727200: cysteine desulfurase ISCS
- PF3D7_0727400: proteasome subunit alpha type-5, putative
- PF3D7_0728000: eukaryotic translation initiation factor 2 subunit alpha, putative
- PF3D7_0728600: ring zinc finger protein, putative
- PF3D7_0730500: conserved Plasmodium protein, unknown function
- PF3D7_0730800: Plasmodium exported protein, unknown function
- PF3D7_0802000: glutamate dehydrogenase, putative
- PF3D7_0803800: proteasome subunit beta type-4
- PF3D7_0807500: proteasome subunit alpha type-6, putative
- PF3D7_0807800: 26S proteasome regulatory subunit RPN10, putative
- PF3D7_0807900: tyrosine--tRNA ligase
- PF3D7_0808200: plasmepsin X
- PF3D7_0809600: peptidase family C50, putative separase, putative
- PF3D7_0810800: hydroxymethyldihydropterin pyrophosphokinase-dihydropteroate synthase
- PF3D7_0812400: karyopherin alpha
- PF3D7_0813900: 40S ribosomal protein S16, putative
- PF3D7_0814000: 60S ribosomal protein L13-2, putative
- PF3D7_0814300: aaa family ATPase, putative
- PF3D7_0814900: superoxide dismutase [Fe]
- PF3D7_0815600: eukaryotic translation initiation factor 3 subunit G, putative
- PF3D7_0816600: chaperone protein ClpB1
- PF3D7_0817300: conserved Plasmodium protein, unknown function, asparagine-rich antigen
- PF3D7_0817500: histidine triad nucleotide-binding protein 1
- PF3D7_0818200: 14-3-3 protein
- PF3D7_0818400: rRNA-processing protein fcf1, putative
- PF3D7_0818900: PfHsp70-1
- PF3D7_0821500: ribosomal RNA small subunit methyltransferase NEP1, putative
- PF3D7_0821700: 60S ribosomal protein L22, putative
- PF3D7_0822300: small nuclear ribonucleoprotein G, putative
- PF3D7_0822900: phil1-interacting candidate pic2
- PF3D7_0823900: dicarboxylate/tricarboxylate carrier, DTC
- PF3D7_0826400: cis-prenyltransferase, putative
- PF3D7_0826700: receptor for activated c kinase
- PF3D7_0827900: protein disulfide isomerase
- PF3D7_0828500: translation initiation factor eIF-2B subunit alpha, putative
- PF3D7_0829200: prohibitin, putative
- PF3D7_0903100: protein RER1, putative
- PF3D7_0903900: 60S ribosomal protein L32
- PF3D7_0904400: signal peptidase complex subunit 3, putative
- PF3D7_0904900: copper-transporting ATPase
- PF3D7_0905900: coatomer subunit beta, putative
- PF3D7_0907400: ATP-dependent protease ATPase subunit ClpY
- PF3D7_0907900: peptide deformylase
- PF3D7_0910800: cytosolic Fe-S cluster assembly factor NBP35, putative
- PF3D7_0911700: GTP-binding protein, putative
- PF3D7_0911900: inhibitor of cysteine proteases falstatin
- PF3D7_0912900: 26S proteasome regulatory subunit RPN8, putative
- PF3D7_0914100: conserved Plasmodium protein, unknown function
- PF3D7_0915100: SUMO-conjugating enzyme UBC9
- PF3D7_0917900: PfHsp70-2
- PF3D7_0918600: ATP-dependent DNA helicase Q1; bloom protein homolog
- PF3D7_0918800: dihydrouridine synthase, putative
- PF3D7_0918900: gamma-glutamylcysteine synthetase
- PF3D7_0919000: nucleosome assembly protein
- PF3D7_0919700: pyridoxal 5'-phosphate dependent enzyme class III, putative
- PF3D7_0919900: regulator of chromosome condensation, putative
- PF3D7_0920800: inosine-5'-monophosphate dehydrogenase
- PF3D7_0921900: conserved Plasmodium protein, unknown function
- PF3D7_0922200: S-adenosylmethionine synthetase
- PF3D7_0922500: phosphoglycerate kinase
- PF3D7_0922600: glutamine synthetase, putative
- PF3D7_0922900: 3-oxoacyl-[acyl-carrier-protein] reductase
- PF3D7_0923500: cyclin-dependent kinases regulatory subunit, putative
- PF3D7_0925300: proline--tRNA ligase, putative
- PF3D7_0925700: histone deacetylase 1
- PF3D7_0927000: Hsp90 co-chaperone p23
- PF3D7_0927300: fumarate hydratase
- PF3D7_0928900: guanylate kinase
- PF3D7_0930300: merozoite surface protein 1
- PF3D7_0931800: proteasome subunit beta type-6, putative
- PF3D7_0932300: M18 aspartyl aminopeptidase
- PF3D7_0933600: cytochrome b-c1 complex subunit 1, putative
- PF3D7_0934500: V-type proton ATPase subunit E, putative
- PF3D7_0935500: gametocyte exported protein 22 Plasmodium exported protein, unknown function
- PF3D7_1003300: N-terminal acetyltransferase A complex catalytic subunit ARD1, putative
- PF3D7_1003500: 40S ribosomal protein S20e, putative
- PF3D7_1004000: 60S ribosomal protein L13, putative
- PF3D7_1005700: peptidase
- PF3D7_1006200: DNA/RNA-binding protein Alba 3
- PF3D7_1007900: eukaryotic translation initiation factor 3 subunit d, putative
- PF3D7_1008400: 26S protease regulatory subunit 4, putative
- PF3D7_1008900: adenylate kinase
- PF3D7_1009000: diphthine methyl ester synthase, putative
- PF3D7_1010500: ankyrin-repeat protein, putative
- PF3D7_1011400: proteasome subunit beta type-5
- PF3D7_1011700: DNA repair protein RAD23, putative
- PF3D7_1012400: hypoxanthine-guanine phosphoribosyltransferase
- PF3D7_1012500: phosphoglucomutase, putative
- PF3D7_1012600: GMP synthase [glutamine-hydrolyzing]
- PF3D7_1013900: translation initiation factor eIF-2B subunit delta, putative
- PF3D7_1014600: transcriptional coactivator ADA2
- PF3D7_1014700: prohibitin 2, putative
- PF3D7_1015200: cysteine--tRNA ligase, putative
- PF3D7_1015300: methionine aminopeptidase 1b, putative
- PF3D7_1015600: heat shock protein 60
- PF3D7_1015900: enolase
- PF3D7_1017400: phosphomannomutase
- PF3D7_1017900: 26S proteasome regulatory subunit p55, putative
- PF3D7_1018000: tRNA pseudouridine synthase, putative
- PF3D7_1019300: zinc finger protein, putative
- PF3D7_1019900: autophagy-related protein 8
- PF3D7_1021600: deoxyribose-phosphate aldolase, putative
- PF3D7_1023000: conserved Plasmodium membrane protein, unknown function
- PF3D7_1025100: glutamine--fructose-6-phosphate aminotransferase [isomerizing], putative
- PF3D7_1026600: Armadillo-type fold
- PF3D7_1026800: 40S ribosomal protein S2
- PF3D7_1027800: 60S ribosomal protein L3
- PF3D7_1030600: tRNA N6-adenosine threonylcarbamoyltransferase
- PF3D7_1032500: DER1-like protein, putative
- PF3D7_1033600: pre-mRNA-splicing factor cef1, putative
- PF3D7_1034000: Sec1 family protein, putative, SLY1
- PF3D7_1034200: ribosomal protein l27, putative
- PF3D7_1034400: flavoprotein subunit of succinate dehydrogenase
- PF3D7_1035200: S-antigen
- PF3D7_1035400: merozoite surface protein 3
- PF3D7_1035500: merozoite surface protein 6
- PF3D7_1035700: duffy binding-like merozoite surface protein
- PF3D7_1036400: liver stage antigen 1
- PF3D7_1037500: dynamin-like protein
- PF3D7_1037600: TFIIH basal transcription factor complex helicase XBP subunit, putative
- PF3D7_1103100: 60S acidic ribosomal protein P1, putative
- PF3D7_1104000: phenylalanine--tRNA ligase beta subunit
- PF3D7_1104200: chromatin remodeling protein
- PF3D7_1105400: 40S ribosomal protein S4, putative
- PF3D7_1105700: tRNA-splicing ligase RTCB
- PF3D7_1106100: ribosomal protein s15, apicoplast, putative
- PF3D7_1107400: DNA repair protein RAD51
- PF3D7_1108200: D-tyrosyl-tRNA(Tyr) deacylase
- PF3D7_1108500: succinate--CoA ligase [ADP-forming] subunit alpha, putative
- PF3D7_1108600: endoplasmic reticulum-resident calcium binding protein
- PF3D7_1109900: 60S ribosomal protein L36
- PF3D7_1110600: ribosomal protein L11, mitochondrial, putative
- PF3D7_1111400: conserved Plasmodium protein, unknown function
- PF3D7_1113400: ubiquitin domain-containing protein DSK2, putative
- PF3D7_1114800: glycerol-3-phosphate dehydrogenase, putative
- PF3D7_1115300: falcipain 2' cysteine proteinase falcipain 2b
- PF3D7_1115400: cysteine proteinase falcipain 3
- PF3D7_1115700: cysteine proteinase falcipain 2a falcipain 2
- PF3D7_1116300: peptidyl-prolyl cis-trans isomerase
- PF3D7_1116600: dolichyl-diphosphooligosaccharide--protein glycosyltransferase subunit STT3, putative
- PF3D7_1116700: dipeptidyl aminopeptidase 1 cathepsin C, homolog
- PF3D7_1117100: ubiquitin carboxyl-terminal hydrolase uch54
- PF3D7_1117500: tyrosine--tRNA ligase
- PF3D7_1118300: insulinase, putative
- PF3D7_1119300: splicing factor U2AF small subunit, putative
- PF3D7_1119500: AP-4 complex subunit mu, putative
- PF3D7_1120100: phosphoglycerate mutase, putative
- PF3D7_1121600: parasitophorous vacuole membrane antigen QF 116 exported protein 1 circumsporozoite-related antigen
- PF3D7_1121700: ABC transporter F family member 2 protein GCN20
- PF3D7_1123000: conserved Plasmodium protein, unknown function
- PF3D7_1123400: eukaryotic peptide chain release factor GTP-binding subunit, putative, erf3
- PF3D7_1123500: Golgi protein 2
- PF3D7_1123900: 13 kda ribonucleoprotein-associated protein, putative
- PF3D7_1124500: pyruvate dehydrogenase E1 component subunit alpha
- PF3D7_1124600: ethanolamine kinase
- PF3D7_1124700: GrpE protein homolog, mitochondrial, putative
- PF3D7_1124900: 60S ribosomal protein L35, putative
- PF3D7_1125500: small nuclear ribonucleoprotein Sm D1, putative
- PF3D7_1126000: threonine--tRNA ligase
- PF3D7_1126200: 40S ribosomal protein S18, putative
- PF3D7_1127100: deoxyuridine 5'-triphosphate nucleotidohydrolase dUTP pyrophosphatase
- PF3D7_1128200: multiprotein bridging factor type 1, putative

The pathway described above is: Protein-protein associations involving proteases (part 1 of 2)

Category: Biochemistry > Post-translational - Other protein modifications
